A KEGG ortholog group

[Functional classification]
  KEGG Orthology (KO) > Brite Hierarchies > Viral protein families > Viral proteins
  Enzymes > 1. Oxidoreductases > 1.14  Acting on paired donors, with incorporation or reduction of molecular oxygen > 1.14.11  With 2-oxoglutarate as one donor, and incorporation of one atom of oxygen into each donor > 1.14.11.4  procollagen-lysine 5-dioxygenase
  Viral proteins > dsDNA viruses > Acanthamoeba polyphaga mimivirus

The ortholog described above: Mimivirus procollagen lysyl hydroxylase and glycosyltransferase
KEGG ortholog K21236
Symbol: L230
EC: 1.14.11.4, 2.4.1.-

[References]
  Luther KB et al. Mimivirus collagen is modified by bifunctional lysyl hydroxylase and glycosyltransferase enzyme. J Biol Chem 286:43701-9 (2011) doi:10.1074/jbc.M111.309096
